Fadrozole
KEGG drug group DG01292

Class:
* Antineoplastic
* DG01596  Aromatase inhibitor

Members:
* D07940  Fadrozole (INN)
* D02451  Fadrozole hydrochloride (USAN)
* D03778  Fadrozole hydrochloride hydrate (JAN)
